Organism: Caenorhabditis elegans

Ligands in cell-cell communication lists:
1. cle-1: listed by Armingol 2022; Cell adhesion; ecm-component; Collagen to Integrin; literature supported
2. emb-9 (Collagen alpha-1(IV) chain): listed by Armingol 2022; Cell adhesion; ecm-component; Collagen to Integrin; literature supported
3. epi-1 (Laminin-like protein epi-1): listed by Armingol 2022; Cell adhesion; ecm-component; Laminin to Integrin; literature supported
4. lam-2 (Laminin-like protein lam-2): listed by Armingol 2022; Cell adhesion; ecm-component; Laminin to Integrin; literature supported
5. lam-3 (Laminin subunit alpha lam-3): listed by Armingol 2022; Cell adhesion; ecm-component; Laminin to Integrin; literature supported
6. let-2 (Collagen alpha-2(IV) chain): listed by Armingol 2022; Cell adhesion; ecm-component; Collagen to Integrin; literature supported
7. zmp-1 (Matrix metalloproteinase-A): listed by Armingol 2022; Cell adhesion; ecm-component; MMP to Integrin; putative based on literature

Receptor: ina-1
Protein name: Integrin alpha ina-1